A biochemical reaction

## Equation
Cyanidin 3-O-glucoside + Malonyl-CoA <=> Cyanidin 3-O-(6-O-malonyl-beta-D-glucoside) + CoA

## Compounds
CoA (C00010, C21H36N7O16P3S)
Malonyl-CoA (C00083, C24H38N7O19P3S)
Cyanidin 3-O-glucoside (C08604, C21H21O11)
Cyanidin 3-O-(6-O-malonyl-beta-D-glucoside) (C12643, C24H23O14)

## Substrate-product pairs
CoA / Malonyl-CoA (RC00004)
Cyanidin 3-O-glucoside / Cyanidin 3-O-(6-O-malonyl-beta-D-glucoside) (RC00041)

## Pathways
Anthocyanin biosynthesis (map00942)

The reaction described above: malonyl-CoA:anthocyanidin-3-O-beta-D-glucoside 6''-O-malonyltransferase
KEGG reaction R06817

## Enzymes
anthocyanin 6''-O-malonyltransferase (EC 2.3.1.171)

## Orthologs
anthocyanin 3-O-glucoside-6''-O-malonyltransferase (3MaT1, K12931)

## Comment
anthocyanin 6''-O-malonyltransferase
